SULT1A2 (Homo sapiens): relations recorded in PathBank
The pairs below are inferred automatically from reactions and complexes. Any citations are for those, not for the pair itself.

SULT1A2 catalyses a step that follows the step catalysed by PAPSS2 [PMID 447677, 8697101, 9566739, 9576487, 9668121, 9771708 and 8 more].